SLC29A4+NT5E
Organism: Homo sapiens

Receptors in cell-cell communication lists:
ADORA1 (Adenosine receptor A1): listed by CellChatDB v2; Adenosine signalling; non-protein signaling; PMID 32514148
ADORA2A (Adenosine receptor A2a): listed by CellChatDB v2; Adenosine signalling; non-protein signaling; PMID 32514148
ADORA2B (Adenosine receptor A2b): listed by CellChatDB v2; Adenosine signalling; non-protein signaling; PMID 32514148
ADORA3 (Adenosine receptor A3): listed by CellChatDB v2; Adenosine signalling; non-protein signaling; PMID 32514148